Pathway figure: MuSC function are altered in aging
Paper: The central role of muscle stem cells in regenerative failure with aging. Helen M Blau, et al. Nat Med. 2015 Aug;21(8):854-862. PMC4731230, F2
Candidate Homo sapiens genes, from OCR of the figure and alias matching: GDF11, STAT3, CTNNB1
Candidate Mus musculus genes, from OCR of the figure and alias matching: Gdf11, Stat3, Ctnnb1

Caption: Extrinsic and intrinsic regulators of MuSC function are altered in aging. In young muscles, MuSCs are transiently activated after tissue damage by released inflammatory cytokines and growth factor signaling coordinated by immune cells, fibroblasts and FAPs. These factors dynamically stimulate MuSC regulatory pathways, including Delta-Notch, governing cell cycle and transcription control of MuSC fate, resulting in temporary activation and self-renewal, with homeostasis reached upon completion of myofiber repair through re-induction of stem cell quiescence, in part via activation of Sprouty, an inhibitor of FGF signaling,. The thickness of the arrow indicates strength of activation of the pathway in young and aged MuSCs. In aged muscles, self-renewal signals (for example, Delta) diminish and inflammatory and fibrogenic signals are elevated and prolonged,, resulting in aberrant MuSC activation and loss of quiescence,,. These changes with aging are commensurate with the onset of aberrant activation in the β-catenin, Stat3, FGF, p38α/β MAPK, and SMAD signaling pathways. By elderly ages, a subset of aged MuSCs become senescent,.
